Xanthoxin <=> Xanthoxic acid
KEGG reaction R06955

Equation:
Xanthoxin <=> Xanthoxic acid

Compounds:
- Xanthoxin (C13453, C15H22O3)
- Xanthoxic acid (C13454, C15H22O4)

Substrate-product pairs:
- Xanthoxin / Xanthoxic acid (RC00218)

Pathways:
- Carotenoid biosynthesis (map00906)
